MNXR193861: reaction in the MetaNetX namespace

Reaction: 2 H(+) (MNXM1) + nitarsone (MNXM64676) + 3 NADPH (MNXM738702) = arsanilate(1-) (MNXM42633) + 3 NADP(+) (MNXM5) + 2 H2O (WATER)
Mass and charge balanced.
EC numbers: 1.7.1.M3

The same reaction in each source database:
- MetaCyc RXN-22373: arsanilate + 3 NADP+ + 2 H2O <= nitarsone (V) + 3 NADPH + 3 H+
